MNXR114936: 5beta-cholestane-3alpha,7alpha-diol 12alpha-hydroxylase

Reaction: a reduced flavin (MNXM728238) + 5beta-cholestane-3alpha,7alpha-diol (MNXM730484) + O2 (MNXM735438) = an oxidized flavin (MNXM729100) + 5beta-cholestane-3alpha,7alpha,12alpha-triol (MNXM730486) + H2O (WATER)
Not balanced or not checked.
EC numbers: 1.14.14.139 (5beta-cholestane-3alpha,7alpha-diol 12alpha-hydroxylase)

The same reaction in each source database:
- MetaCyc 1.14.13.96-RXN: 5beta-cholestane-3alpha,7alpha-diol + a reduced [NADPH-hemoprotein reductase] + dioxygen => 5beta-cholestane-3alpha,7alpha,12alpha-triol + an oxidized [NADPH-hemoprotein reductase] + H2O
